RHEA:14305: proline--tRNA ligase (part 2 of 3)

Enzyme classification: EC 6.1.1.15, proline--tRNA ligase
Equation: tRNA(Pro) + L-proline + ATP = L-prolyl-tRNA(Pro) + AMP + diphosphate
Left side:
- tRNA(Pro): GENERIC:9702; reactive part AMP 3'-end residue (CHEBI:78442)
- L-proline [L-proline zwitterion]: CHEBI:60039; formula C5H9NO2, charge 0; SMILES O=C([O-])[C@@H]1CCC[NH2+]1
- ATP [ATP(4−)]: CHEBI:30616; formula C10H12N5O13P3, charge -4; SMILES Nc1ncnc2c1ncn2[C@@H]1O[C@H](COP(=O)([O-])OP(=O)([O-])OP(=O)([O-])[O-])[C@@H](O)[C@H]1O
Right side:
- L-prolyl-tRNA(Pro): GENERIC:9700; reactive part 3'-(L-prolyl)adenylyl group (CHEBI:78532)
- AMP [adenosine 5'-monophosphate(2−)]: CHEBI:456215; formula C10H12N5O7P, charge -2; SMILES Nc1ncnc2c1ncn2[C@@H]1O[C@H](COP(=O)([O-])[O-])[C@@H](O)[C@H]1O
- diphosphate [diphosphate(3−)]: CHEBI:33019; formula HO7P2, charge -3; SMILES O=P([O-])([O-])OP(=O)([O-])O
Reaction SMILES (left to right): *P(=O)([O-])OC[C@H]1O[C@@H](N2C=NC3=C(N)N=CN=C32)[C@H](O)[C@@H]1O.O=C([O-])[C@@H]1CCC[NH2+]1.NC1=NC=NC2=C1N=CN2[C@@H]1O[C@H](COP(=O)([O-])OP(=O)([O-])OP(=O)([O-])[O-])[C@@H](O)[C@H]1O>>*P(=O)([O-])OC[C@H]1O[C@@H](N2C=NC3=C2N=CN=C3N)[C@H](O)[C@@H]1OC(=O)[C@@H]1CCC[NH2+]1.NC1=NC=NC2=C1N=CN2[C@@H]1O[C@H](COP(=O)([O-])[O-])[C@@H](O)[C@H]1O.O=P([O-])([O-])OP(=O)([O-])O
Status: approved, chemically balanced.
Gene Ontology function: GO:0004827 proline-tRNA ligase activity
Cross-references: EcoCyc PROLINE--TRNA-LIGASE-RXN; MetaCyc PROLINE--TRNA-LIGASE-RXN; KEGG R03661

- Escherichia coli (strain K12 / MC4100 / BW2952): proS, Proline--tRNA ligase (C4ZRT7; by sequence model)
- Escherichia coli (strain K12): proS, Proline--tRNA ligase (P16659)
- Escherichia coli (strain SE11): proS, Proline--tRNA ligase (B6HZR3; by sequence model)
- Escherichia coli (strain SMS-3-5 / SECEC): proS, Proline--tRNA ligase (B1LGZ7; by sequence model)
- Escherichia coli (strain UTI89 / UPEC): proS, Proline--tRNA ligase (Q1RFZ4; by sequence model)
- Escherichia coli O127:H6 (strain E2348/69 / EPEC): proS, Proline--tRNA ligase (B7UJ96; by sequence model)
- Escherichia coli O139:H28 (strain E24377A / ETEC): proS, Proline--tRNA ligase (A7ZHT6; by sequence model)
- Escherichia coli O157:H7: proS, Proline--tRNA ligase (Q8X8W2; by sequence model)
- Escherichia coli O157:H7 (strain EC4115 / EHEC): proS, Proline--tRNA ligase (B5Z0H4; by sequence model)
- Escherichia coli O17:K52:H18 (strain UMN026 / ExPEC): proS, Proline--tRNA ligase (B7N862; by sequence model)
- Escherichia coli O1:K1 / APEC: proS, Proline--tRNA ligase (A1A7N8; by sequence model)
- Escherichia coli O45:K1 (strain S88 / ExPEC): proS, Proline--tRNA ligase (B7MBH6; by sequence model)
- Escherichia coli O6:H1 (strain CFT073 / ATCC 700928 / UPEC): proS, Proline--tRNA ligase (Q8FKZ4; by sequence model)
- Escherichia coli O6:K15:H31 (strain 536 / UPEC): proS, Proline--tRNA ligase (Q0TLD7; by sequence model)
- Escherichia coli O7:K1 (strain IAI39 / ExPEC): proS, Proline--tRNA ligase (B7NKX8; by sequence model)
- Escherichia coli O8 (strain IAI1): proS, Proline--tRNA ligase (B7M1Z9; by sequence model)
- Escherichia coli O81 (strain ED1a): proS, Proline--tRNA ligase (B7MP55; by sequence model)
- Escherichia coli O9:H4 (strain HS): proS, Proline--tRNA ligase (A7ZWE2; by sequence model)
- Escherichia fergusonii (strain ATCC 35469 / DSM 13698 / CCUG 18766 / IAM 14443 / JCM 21226 / LMG 7866 / NBRC 102419 / NCTC 12128 / CDC 0568-73): proS, Proline--tRNA ligase (B7LW79; by sequence model)
- Exiguobacterium artemiae (strain DSM 17290 / CCUG 55495 / CIP 109462 / JCM 13490 / 255-15) (Exiguobacterium sibiricum): proS, Proline--tRNA ligase (B1YI68; by sequence model)
- Fervidobacterium nodosum (strain ATCC 35602 / DSM 5306 / Rt17-B1): proS, Proline--tRNA ligase (A7HKV2; by sequence model)
- Finegoldia magna (strain ATCC 29328 / DSM 20472 / WAL 2508) (Peptostreptococcus magnus): proS, Proline--tRNA ligase (B0RZJ0; by sequence model)
- Flavobacterium johnsoniae (strain ATCC 17061 / DSM 2064 / JCM 8514 / BCRC 14874 / CCUG 350202 / NBRC 14942 / NCIMB 11054 / UW101) (Cytophaga johnsonae): proS, Proline--tRNA ligase (A5FA31; by sequence model)
- Flavobacterium psychrophilum (strain ATCC 49511 / DSM 21280 / CIP 103535 / JIP02/86): proS, Proline--tRNA ligase (A6GZF3; by sequence model)
- Francisella philomiragia subsp. philomiragia (strain ATCC 25017 / CCUG 19701 / FSC 153 / O#319-036): proS, Proline--tRNA ligase (B0TXX4; by sequence model)
- Francisella tularensis subsp. holarctica (strain FTNF002-00 / FTA): proS, Proline--tRNA ligase (A7NB07; by sequence model)
- Francisella tularensis subsp. holarctica (strain LVS): proS, Proline--tRNA ligase (Q2A4E9; by sequence model)
- Francisella tularensis subsp. holarctica (strain OSU18): proS, Proline--tRNA ligase (Q0BMT1; by sequence model)
- Francisella tularensis subsp. mediasiatica (strain FSC147): proS, Proline--tRNA ligase (B2SFQ6; by sequence model)
- Francisella tularensis subsp. novicida (strain ATCC 15482 / CCUG 33449 / U112): proS, Proline--tRNA ligase (A0Q7N3; by sequence model)
- Francisella tularensis subsp. tularensis (strain FSC 198): proS, Proline--tRNA ligase (Q14GJ0; by sequence model)
- Francisella tularensis subsp. tularensis (strain SCHU S4 / Schu 4): proS, Proline--tRNA ligase (Q5NF37; by sequence model)
- Francisella tularensis subsp. tularensis (strain WY96-3418): proS, Proline--tRNA ligase (A4IWT9; by sequence model)
- Frankia alni (strain DSM 45986 / CECT 9034 / ACN14a): proS, Proline--tRNA ligase (Q0RBM4; by sequence model)
- Frankia casuarinae (strain DSM 45818 / CECT 9043 / HFP020203 / CcI3): proS, Proline--tRNA ligase (Q2J529; by sequence model)
- Fusobacterium nucleatum subsp. nucleatum (strain ATCC 25586 / DSM 15643 / BCRC 10681 / CIP 101130 / JCM 8532 / KCTC 2640 / LMG 13131 / VPI 4355): proS, Proline--tRNA ligase (Q8RIE2; by sequence model)
- Geobacillus kaustophilus (strain HTA426): proS, Proline--tRNA ligase (Q5L0J4; by sequence model)
- Geobacillus sp. (strain WCH70): proS, Proline--tRNA ligase (C5D9C3; by sequence model)
- Geobacillus thermodenitrificans (strain NG80-2): proS, Proline--tRNA ligase (A4IMD1; by sequence model)
- Geobacter metallireducens (strain ATCC 53774 / DSM 7210 / GS-15): proS, Proline--tRNA ligase (Q39VY6; by sequence model)
- Geobacter sp. (strain M21): proS, Proline--tRNA ligase (C6E496; by sequence model)
- Geobacter sulfurreducens (strain ATCC 51573 / DSM 12127 / PCA): proS, Proline--tRNA ligase (Q74D59; by sequence model)
- Geotalea daltonii (strain DSM 22248 / JCM 15807 / FRC-32) (Geobacter daltonii): proS, Proline--tRNA ligase (B9LZK1; by sequence model)
- Glaesserella parasuis serovar 5 (strain SH0165) (Haemophilus parasuis): proS, Proline--tRNA ligase (B8F7C2; by sequence model)
- Gloeobacter violaceus (strain ATCC 29082 / PCC 7421): proS, Proline--tRNA ligase (Q7NHL0; by sequence model)
- Gloeothece citriformis (strain PCC 7424) (Cyanothece sp. (strain PCC 7424)): proS, Proline--tRNA ligase (B7K9K1; by sequence model)
- Gluconobacter oxydans (strain 621H) (Gluconobacter suboxydans): proS, Proline--tRNA ligase (Q5FUU9; by sequence model)
- Granulibacter bethesdensis (strain ATCC BAA-1260 / CGDNIH1): proS, Proline--tRNA ligase (Q0BSM0; by sequence model)
- Haemophilus ducreyi (strain 35000HP / ATCC 700724): proS, Proline--tRNA ligase (Q7VKI5; by sequence model)
- Haemophilus influenzae (strain 86-028NP): proS, Proline--tRNA ligase (Q4QMG5; by sequence model)
- Haemophilus influenzae (strain ATCC 51907 / DSM 11121 / KW20 / Rd): proS, Proline--tRNA ligase (P43830; by sequence model)
- Haemophilus influenzae (strain PittEE): proS, Proline--tRNA ligase (A5UDZ4; by sequence model)
- Haemophilus influenzae (strain PittGG): proS, Proline--tRNA ligase (A5UHN3; by sequence model)
- Hahella chejuensis (strain KCTC 2396): proS, Proline--tRNA ligase (Q2SD07; by sequence model)
- Halalkalibacterium halodurans (strain ATCC BAA-125 / DSM 18197 / FERM 7344 / JCM 9153 / C-125) (Bacillus halodurans): proS, Proline--tRNA ligase (Q9KA71; by sequence model)
- Haloarcula marismortui (strain ATCC 43049 / DSM 3752 / JCM 8966 / VKM B-1809) (Halobacterium marismortui): proS, Proline--tRNA ligase (Q5V5H0; by sequence model)
- Halobacterium salinarum (strain ATCC 29341 / DSM 671 / R1): proS, Proline--tRNA ligase (B0R3A3; by sequence model)
- Halobacterium salinarum (strain ATCC 700922 / JCM 11081 / NRC-1) (Halobacterium halobium): proS, Proline--tRNA ligase (Q9HS52; by sequence model)
- Haloquadratum walsbyi (strain DSM 16790 / HBSQ001): proS, Proline--tRNA ligase (Q18JG3; by sequence model)
- Halorhodospira halophila (strain DSM 244 / SL1) (Ectothiorhodospira halophila (strain DSM 244 / SL1)): proS, Proline--tRNA ligase (A1WUX1; by sequence model)
- Halorubrum lacusprofundi (strain ATCC 49239 / DSM 5036 / JCM 8891 / ACAM 34): proS, Proline--tRNA ligase (B9LUM0; by sequence model)
- Halothermothrix orenii (strain H 168 / OCM 544 / DSM 9562): proS, Proline--tRNA ligase (B8CW65; by sequence model)
- Hamiltonella defensa subsp. Acyrthosiphon pisum (strain 5AT): proS, Proline--tRNA ligase (C4K3K4; by sequence model)
- Helicobacter acinonychis (strain Sheeba): proS, Proline--tRNA ligase (Q17W62; by sequence model)
- Helicobacter hepaticus (strain ATCC 51449 / 3B1): proS, Proline--tRNA ligase (Q7VFF0; by sequence model)
- Helicobacter pylori (strain ATCC 700392 / 26695) (Campylobacter pylori): proS, Proline--tRNA ligase (P56124; by sequence model)
- Helicobacter pylori (strain DSM 105292 / G27): proS, Proline--tRNA ligase (B5ZA05; by sequence model)
- Helicobacter pylori (strain HPAG1): proS, Proline--tRNA ligase (Q1CUR4; by sequence model)
- Helicobacter pylori (strain J99 / ATCC 700824) (Campylobacter pylori J99): proS, Proline--tRNA ligase (Q9ZMJ6; by sequence model)
- Helicobacter pylori (strain P12): proS, Proline--tRNA ligase (B6JKG9; by sequence model)
- Helicobacter pylori (strain Shi470): proS, Proline--tRNA ligase (B2US70; by sequence model)
- Heliobacterium modesticaldum (strain ATCC 51547 / Ice1): proS, Proline--tRNA ligase (B0THP0; by sequence model)
- Herminiimonas arsenicoxydans: proS, Proline--tRNA ligase (A4G8R0; by sequence model)
- Herpetosiphon aurantiacus (strain ATCC 23779 / DSM 785 / 114-95): proS, Proline--tRNA ligase (A9B562; by sequence model)
- Histophilus somni (strain 129Pt) (Haemophilus somnus): proS, Proline--tRNA ligase (Q0I4S8; by sequence model)
- Histophilus somni (strain 2336) (Haemophilus somnus): proS, Proline--tRNA ligase (B0UWK9; by sequence model)
- Hydrogenobaculum sp. (strain Y04AAS1): proS, Proline--tRNA ligase (B4U8B2; by sequence model)
- Hydrogenovibrio crunogenus (strain DSM 25203 / XCL-2) (Thiomicrospira crunogena): proS, Proline--tRNA ligase (Q31GQ3; by sequence model)
- Hyphomonas neptunium (strain ATCC 15444): proS, Proline--tRNA ligase (Q0C1C5; by sequence model)
- Idiomarina loihiensis (strain ATCC BAA-735 / DSM 15497 / L2-TR): proS, Proline--tRNA ligase (Q5QW31; by sequence model)
- Ignicoccus hospitalis (strain KIN4/I / DSM 18386 / JCM 14125): proS, Proline--tRNA ligase (A8A9E3; by sequence model)
- Jannaschia sp. (strain CCS1): proS, Proline--tRNA ligase (Q28TI5; by sequence model)
- Janthinobacterium sp. (strain Marseille) (Minibacterium massiliensis): proS, Proline--tRNA ligase (A6T2D1; by sequence model)
- Kineococcus radiotolerans (strain ATCC BAA-149 / DSM 14245 / SRS30216): proS, Proline--tRNA ligase (A6W7Y5; by sequence model)
- Klebsiella pneumoniae subsp. pneumoniae (strain ATCC 700721 / MGH 78578): proS, Proline--tRNA ligase (A6T4Z7; by sequence model)
- Klebsiella variicola (strain 342) (Klebsiella pneumoniae): proS, Proline--tRNA ligase (B5Y1H7; by sequence model)
- Kocuria rhizophila (strain ATCC 9341 / DSM 348 / NBRC 103217 / DC2201): proS, Proline--tRNA ligase (B2GKS1; by sequence model)
- Koribacter versatilis (strain Ellin345): proS, Proline--tRNA ligase (Q1IST4; by sequence model)
- Kosmotoga olearia (strain ATCC BAA-1733 / DSM 21960 / TBF 19.5.1): proS, Proline--tRNA ligase (C5CFP9; by sequence model)
- Lachnoclostridium phytofermentans (strain ATCC 700394 / DSM 18823 / ISDg) (Clostridium phytofermentans): proS, Proline--tRNA ligase (A9KL35; by sequence model)
- Lachnospira eligens (strain ATCC 27750 / DSM 3376 / VPI C15-48 / C15-B4) (Eubacterium eligens): proS, Proline--tRNA ligase (C4Z1D7; by sequence model)
- Lacticaseibacillus paracasei (strain ATCC 334 / BCRC 17002 / CCUG 31169 / CIP 107868 / KCTC 3260 / NRRL B-441) (Lactobacillus paracasei): proS, Proline--tRNA ligase (Q038L9; by sequence model)
- Lactiplantibacillus plantarum (strain ATCC BAA-793 / NCIMB 8826 / WCFS1) (Lactobacillus plantarum): proS, Proline--tRNA ligase (Q88VK1; by sequence model)
- Lactobacillus acidophilus (strain ATCC 700396 / NCK56 / N2 / NCFM): proS, Proline--tRNA ligase (Q5FJN0; by sequence model)
- Lactobacillus delbrueckii subsp. bulgaricus (strain ATCC 11842 / DSM 20081 / BCRC 10696 / JCM 1002 / NBRC 13953 / NCIMB 11778 / NCTC 12712 / WDCM 00102 / Lb 14): proS, Proline--tRNA ligase (Q1G9P3; by sequence model)
- Lactobacillus delbrueckii subsp. bulgaricus (strain ATCC BAA-365 / Lb-18): proS, Proline--tRNA ligase (Q049U9; by sequence model)
- Lactobacillus gasseri (strain ATCC 33323 / DSM 20243 / BCRC 14619 / CIP 102991 / JCM 1131 / KCTC 3163 / NCIMB 11718 / NCTC 13722 / AM63): proS, Proline--tRNA ligase (Q044C3; by sequence model)
- Lactobacillus helveticus (strain DPC 4571): proS, Proline--tRNA ligase (A8YVR3; by sequence model)
- Lactobacillus johnsonii (strain CNCM I-12250 / La1 / NCC 533): proS, Proline--tRNA ligase (Q74IS2; by sequence model)
- Lactococcus lactis subsp. cremoris (strain MG1363): proS, Proline--tRNA ligase (A2RNT2; by sequence model)
- Lactococcus lactis subsp. cremoris (strain SK11): proS, Proline--tRNA ligase (Q02VZ7; by sequence model)
- Lactococcus lactis subsp. lactis (strain IL1403) (Streptococcus lactis): proS, Proline--tRNA ligase (Q9CDT4; by sequence model)
- Latilactobacillus sakei subsp. sakei (strain 23K) (Lactobacillus sakei subsp. sakei): proS, Proline--tRNA ligase (Q38W72; by sequence model)
- Lawsonia intracellularis (strain PHE/MN1-00): proS, Proline--tRNA ligase (Q1MRD0; by sequence model)
- Legionella pneumophila (strain Corby): proS, Proline--tRNA ligase (A5IGL5; by sequence model)
- Legionella pneumophila (strain Lens): proS, Proline--tRNA ligase (Q5WYK5; by sequence model)
- Legionella pneumophila (strain Paris): proS, Proline--tRNA ligase (Q5X756; by sequence model)
- Legionella pneumophila subsp. pneumophila (strain Philadelphia 1 / ATCC 33152 / DSM 7513): proS, Proline--tRNA ligase (Q5ZXN7; by sequence model)
- Leifsonia xyli subsp. xyli (strain CTCB07): proS, Proline--tRNA ligase (Q6AEX8; by sequence model)
- Leptospira biflexa serovar Patoc (strain Patoc 1 / ATCC 23582 / Paris): proS, Proline--tRNA ligase (B0SM58; by sequence model)
- Leptospira biflexa serovar Patoc (strain Patoc 1 / Ames): proS, Proline--tRNA ligase (B0SDM9; by sequence model)
- Leptospira borgpetersenii serovar Hardjo-bovis (strain JB197): proS, Proline--tRNA ligase (Q04U64; by sequence model)
- Leptospira borgpetersenii serovar Hardjo-bovis (strain L550): proS, Proline--tRNA ligase (Q053M7; by sequence model)
- Leptospira interrogans serogroup Icterohaemorrhagiae serovar Lai (strain 56601): proS, Proline--tRNA ligase (Q8F148; by sequence model)
- Leptospira interrogans serogroup Icterohaemorrhagiae serovar copenhageni (strain Fiocruz L1-130): proS, Proline--tRNA ligase (Q72U06; by sequence model)
- Leptothrix cholodnii (strain ATCC 51168 / LMG 8142 / SP-6) (Leptothrix discophora (strain SP-6)): proS, Proline--tRNA ligase (B1XYW5; by sequence model)
- Leuconostoc citreum (strain KM20): proS, Proline--tRNA ligase (B1MY62; by sequence model)
- Leuconostoc mesenteroides subsp. mesenteroides (strain ATCC 8293 / DSM 20343 / BCRC 11652 / CCM 1803 / JCM 6124 / NCDO 523 / NBRC 100496 / NCIMB 8023 / NCTC 12954 / NRRL B-1118 / 37Y): proS, Proline--tRNA ligase (Q03YC4; by sequence model)
- Levilactobacillus brevis (strain ATCC 367 / BCRC 12310 / CIP 105137 / JCM 1170 / LMG 11437 / NCIMB 947 / NCTC 947) (Lactobacillus brevis): proS, Proline--tRNA ligase (Q03QS8; by sequence model)
- Ligilactobacillus salivarius (strain UCC118) (Lactobacillus salivarius): proS, Proline--tRNA ligase (Q1WUG0; by sequence model)
- Limosilactobacillus fermentum (strain NBRC 3956 / LMG 18251) (Lactobacillus fermentum): proS, Proline--tRNA ligase (B2GBM5; by sequence model)
- Limosilactobacillus reuteri (strain DSM 20016) (Lactobacillus reuteri): proS, Proline--tRNA ligase (A5VJD4; by sequence model)
- Limosilactobacillus reuteri subsp. reuteri (strain JCM 1112) (Lactobacillus reuteri): proS, Proline--tRNA ligase (B2G6V0; by sequence model)
- Listeria innocua serovar 6a (strain ATCC BAA-680 / CLIP 11262): proS, Proline--tRNA ligase (Q92C35; by sequence model)
- Listeria monocytogenes serotype 4a (strain HCC23): proS, Proline--tRNA ligase (B8DG08; by sequence model)
- Listeria monocytogenes serotype 4b (strain CLIP80459): proS, Proline--tRNA ligase (C1L2M5; by sequence model)
- Listeria monocytogenes serotype 4b (strain F2365): proS, Proline--tRNA ligase (Q720A3; by sequence model)
- Listeria monocytogenes serovar 1/2a (strain ATCC BAA-679 / EGD-e): proS, Proline--tRNA ligase (Q8Y7G2; by sequence model)
- Listeria welshimeri serovar 6b (strain ATCC 35897 / DSM 20650 / CCUG 15529 / CIP 8149 / NCTC 11857 / SLCC 5334 / V8): proS, Proline--tRNA ligase (A0AIC0; by sequence model)
- Lysinibacillus sphaericus (strain C3-41): proS, Proline--tRNA ligase (B1HQZ9; by sequence model)
- Macrococcoides caseolyticum (strain JCSC5402) (Macrococcus caseolyticus): proS, Proline--tRNA ligase (B9EBE4; by sequence model)
- Magnetococcus marinus (strain ATCC BAA-1437 / JCM 17883 / MC-1): proS, Proline--tRNA ligase (A0L8I2; by sequence model)
- Malacoplasma penetrans (strain HF-2) (Mycoplasma penetrans): proS, Proline--tRNA ligase (Q8EUW7; by sequence model)
- Mannheimia succiniciproducens (strain KCTC 0769BP / MBEL55E): proS, Proline--tRNA ligase (Q65QU0; by sequence model)
- Maricaulis maris (strain MCS10) (Caulobacter maris): proS, Proline--tRNA ligase (Q0APX0; by sequence model)
- Maridesulfovibrio salexigens (strain ATCC 14822 / DSM 2638 / NCIMB 8403 / VKM B-1763) (Desulfovibrio salexigens): proS, Proline--tRNA ligase (C6BYX7; by sequence model)
- Marinobacter nauticus (strain ATCC 700491 / DSM 11845 / VT8) (Marinobacter aquaeolei): proS, Proline--tRNA ligase (A1U1F0; by sequence model)
- Marinomonas sp. (strain MWYL1): proS, Proline--tRNA ligase (A6VXT1; by sequence model)
- Mesomycoplasma hyopneumoniae (strain 232) (Mycoplasma hyopneumoniae): proS, Proline--tRNA ligase (Q600Q7; by sequence model)
- Mesomycoplasma hyopneumoniae (strain 7448) (Mycoplasma hyopneumoniae): proS, Proline--tRNA ligase (Q4A7Y3; by sequence model)
- Mesomycoplasma hyopneumoniae (strain J / ATCC 25934 / NCTC 10110) (Mycoplasma hyopneumoniae): proS, Proline--tRNA ligase (Q4A9V2; by sequence model)
- Mesoplasma florum (strain ATCC 33453 / NBRC 100688 / NCTC 11704 / L1) (Acholeplasma florum): proS, Proline--tRNA ligase (Q6F0Y9; by sequence model)
- Mesorhizobium japonicum (strain LMG 29417 / CECT 9101 / MAFF 303099) (Mesorhizobium loti (strain MAFF 303099)): proS, Proline--tRNA ligase (Q98KS5; by sequence model)
- Metallosphaera sedula (strain ATCC 51363 / DSM 5348 / JCM 9185 / NBRC 15509 / TH2): proS, Proline--tRNA ligase (A4YI09; by sequence model)
- Methanobrevibacter smithii (strain ATCC 35061 / DSM 861 / OCM 144 / PS): proS, Proline--tRNA ligase (A5UJW4; by sequence model)
- Methanocaldococcus jannaschii (strain ATCC 43067 / DSM 2661 / JAL-1 / JCM 10045 / NBRC 100440) (Methanococcus jannaschii): proS, Proline--tRNA ligase (Q58635)
- Methanocella arvoryzae (strain DSM 22066 / NBRC 105507 / MRE50): proS, Proline--tRNA ligase (Q0W0C9; by sequence model)
- Methanococcoides burtonii (strain DSM 6242 / NBRC 107633 / OCM 468 / ACE-M): proS, Proline--tRNA ligase (Q12ZC6; by sequence model)
- Methanococcus aeolicus (strain ATCC BAA-1280 / DSM 17508 / OCM 812 / Nankai-3): proS, Proline--tRNA ligase (A6UTK4; by sequence model)
- Methanococcus maripaludis (strain C5 / ATCC BAA-1333): proS, Proline--tRNA ligase (A4FYA4; by sequence model)
- Methanococcus maripaludis (strain C6 / ATCC BAA-1332): proS, Proline--tRNA ligase (A9A787; by sequence model)
- Methanococcus maripaludis (strain C7 / ATCC BAA-1331): proS, Proline--tRNA ligase (A6VK03; by sequence model)
- Methanococcus maripaludis (strain DSM 14266 / JCM 13030 / NBRC 101832 / S2 / LL): proS, Proline--tRNA ligase (Q6LZD3; by sequence model)
- Methanococcus vannielii (strain ATCC 35089 / DSM 1224 / JCM 13029 / OCM 148 / SB): proS, Proline--tRNA ligase (A6USJ4; by sequence model)
- Methanocorpusculum labreanum (strain ATCC 43576 / DSM 4855 / Z): proS, Proline--tRNA ligase (A2ST96; by sequence model)
- Methanoculleus marisnigri (strain ATCC 35101 / DSM 1498 / JR1): proS, Proline--tRNA ligase (A3CX68; by sequence model)
- Methanopyrus kandleri (strain AV19 / DSM 6324 / JCM 9639 / NBRC 100938): proS, Proline--tRNA ligase (Q8TW09; by sequence model)
- Methanoregula boonei (strain DSM 21154 / JCM 14090 / 6A8): proS, Proline--tRNA ligase (A7I9R7; by sequence model)
- Methanosarcina acetivorans (strain ATCC 35395 / DSM 2834 / JCM 12185 / C2A): proS, Proline--tRNA ligase (Q8TJA2; by sequence model)
- Methanosarcina barkeri (strain Fusaro / DSM 804): proS, Proline--tRNA ligase (Q46G28; by sequence model)
- Methanosarcina mazei (strain ATCC BAA-159 / DSM 3647 / Goe1 / Go1 / JCM 11833 / OCM 88) (Methanosarcina frisia): proS, Proline--tRNA ligase (Q8PYZ1; by sequence model)
- Methanosphaera stadtmanae (strain ATCC 43021 / DSM 3091 / JCM 11832 / MCB-3): proS, Proline--tRNA ligase (Q2NFL1; by sequence model)
- Methanospirillum hungatei JF-1 (strain ATCC 27890 / DSM 864 / NBRC 100397 / JF-1): proS, Proline--tRNA ligase (Q2FLY5; by sequence model)
- Methanothrix thermoacetophila (strain DSM 6194 / JCM 14653 / NBRC 101360 / PT) (Methanosaeta thermophila): proS, Proline--tRNA ligase (A0B9N3; by sequence model)
- Methylibium petroleiphilum (strain ATCC BAA-1232 / LMG 22953 / PM1): proS, Proline--tRNA ligase (A2SD40; by sequence model)
- Methylobacillus flagellatus (strain ATCC 51484 / DSM 6875 / VKM B-1610 / KT): proS, Proline--tRNA ligase (Q1H497; by sequence model)
- Methylobacterium nodulans (strain LMG 21967 / CNCM I-2342 / ORS 2060): proS, Proline--tRNA ligase (B8IUW4; by sequence model)
- Methylobacterium radiotolerans (strain ATCC 27329 / DSM 1819 / JCM 2831 / NBRC 15690 / NCIMB 10815 / 0-1): proS, Proline--tRNA ligase (B1LUL8; by sequence model)
- Methylobacterium sp. (strain 4-46): proS, Proline--tRNA ligase (B0ULM2; by sequence model)
- Methylocella silvestris (strain DSM 15510 / CIP 108128 / LMG 27833 / NCIMB 13906 / BL2): proS, Proline--tRNA ligase (B8EP84; by sequence model)
- Methylococcus capsulatus (strain ATCC 33009 / NCIMB 11132 / Bath): proS, Proline--tRNA ligase (Q606K3; by sequence model)
- Methylorubrum extorquens (strain CM4 / NCIMB 13688) (Methylobacterium extorquens): proS, Proline--tRNA ligase (B7KPK1; by sequence model)
- Methylorubrum extorquens (strain PA1) (Methylobacterium extorquens): proS, Proline--tRNA ligase (A9W1L5; by sequence model)
- Methylorubrum populi (strain ATCC BAA-705 / NCIMB 13946 / BJ001) (Methylobacterium populi): proS, Proline--tRNA ligase (B1ZA28; by sequence model)
- Micrococcus luteus (strain ATCC 4698 / DSM 20030 / JCM 1464 / CCM 169 / CCUG 5858 / IAM 1056 / NBRC 3333 / NCIMB 9278 / NCTC 2665 / VKM Ac-2230) (Micrococcus lysodeikticus): proS, Proline--tRNA ligase (C5C9S6; by sequence model)
- Microcystis aeruginosa (strain NIES-843 / IAM M-2473): proS, Proline--tRNA ligase (B0JTD7; by sequence model)
- Moorella thermoacetica (strain ATCC 39073 / JCM 9320): proS, Proline--tRNA ligase (Q2RJN1; by sequence model)
- Mus musculus (Mouse): Pars2, Probable proline--tRNA ligase, mitochondrial (Q8CFI5; by similarity); Eprs1, Bifunctional glutamate/proline--tRNA ligase (Q8CGC7; physiological direction left-to-right; by similarity)
- Mycobacterium avium (strain 104): proS, Proline--tRNA ligase (A0QIY9; by sequence model)
- Mycobacterium bovis (strain ATCC BAA-935 / AF2122/97): proS, Proline--tRNA ligase (Q7TXQ5; by sequence model)
- Mycobacterium bovis (strain BCG / Pasteur 1173P2): proS, Proline--tRNA ligase (A1KMI8; by sequence model)
- Mycobacterium leprae (strain Br4923): proS, Proline--tRNA ligase (B8ZRT2; by sequence model)
- Mycobacterium leprae (strain TN): proS, Proline--tRNA ligase (Q9Z5I7; by sequence model)
- Mycobacterium sp. (strain KMS): proS, Proline--tRNA ligase (A1UER2; by sequence model)
- Mycobacterium sp. (strain MCS): proS, Proline--tRNA ligase (Q1BAA0; by sequence model)
- Mycobacterium tuberculosis (strain ATCC 25618 / H37Rv): proS, Proline--tRNA ligase (P9WFT9; by sequence model)
- Mycobacterium tuberculosis (strain CDC 1551 / Oshkosh): proS, Proline--tRNA ligase (P9WFT8; by sequence model)
- Mycobacterium ulcerans (strain Agy99): proS, Proline--tRNA ligase (A0PQB8; by sequence model)
- Mycobacteroides abscessus (strain ATCC 19977 / DSM 44196 / CCUG 20993 / CIP 104536 / JCM 13569 / NCTC 13031 / TMC 1543 / L948) (Mycobacterium abscessus): proS, Proline--tRNA ligase (B1MD96; by sequence model)
- Mycolicibacterium paratuberculosis (strain ATCC BAA-968 / K-10) (Mycobacterium paratuberculosis): proS, Proline--tRNA ligase (Q73VU8; by sequence model)
- Mycolicibacterium smegmatis (strain ATCC 700084 / mc(2)155) (Mycobacterium smegmatis): proS, Proline--tRNA ligase (A0QVM0)
- Mycolicibacterium vanbaalenii (strain DSM 7251 / JCM 13017 / BCRC 16820 / KCTC 9966 / NRRL B-24157 / PYR-1) (Mycobacterium vanbaalenii): proS, Proline--tRNA ligase (A1T7H2; by sequence model)
- Mycoplasma capricolum subsp. capricolum (strain California kid / ATCC 27343 / NCTC 10154): proS, Proline--tRNA ligase (Q2SSG0; by sequence model)
- Mycoplasma mobile (strain ATCC 43663 / 163K / NCTC 11711) (Mesomycoplasma mobile): proS, Proline--tRNA ligase (Q6KIE6; by sequence model)
- Mycoplasma mycoides subsp. mycoides SC (strain CCUG 32753 / NCTC 10114 / PG1): proS, Proline--tRNA ligase (Q6MTR9; by sequence model)
- Mycoplasmoides gallisepticum (strain R(low / passage 15 / clone 2)) (Mycoplasma gallisepticum): proS, Proline--tRNA ligase (Q7NBP5; by sequence model)
- Mycoplasmoides genitalium (strain ATCC 33530 / DSM 19775 / NCTC 10195 / G37) (Mycoplasma genitalium): proS, Proline--tRNA ligase (P47525; by sequence model)
- Mycoplasmoides pneumoniae (strain ATCC 29342 / M129 / Subtype 1) (Mycoplasma pneumoniae): proS, Proline--tRNA ligase (P75382; by sequence model)
- Mycoplasmopsis pulmonis (strain UAB CTIP) (Mycoplasma pulmonis): proS, Proline--tRNA ligase (Q98R27; by sequence model)
- Mycoplasmopsis synoviae (strain 53) (Mycoplasma synoviae): proS, Proline--tRNA ligase (Q4A5S0; by sequence model)
- Myxococcus xanthus (strain DK1622): proS, Proline--tRNA ligase (Q1CXV1; by sequence model)
- Nanoarchaeum equitans (strain Kin4-M): proS, Proline--tRNA ligase (Q74ND5; by sequence model)
- Natranaerobius thermophilus (strain ATCC BAA-1301 / DSM 18059 / JW/NM-WN-LF): proS, Proline--tRNA ligase (B2A5T8; by sequence model)
- Natronomonas pharaonis (strain ATCC 35678 / DSM 2160 / CIP 103997 / JCM 8858 / NBRC 14720 / NCIMB 2260 / Gabara) (Halobacterium pharaonis): proS, Proline--tRNA ligase (Q3IS99; by sequence model)
- Nautilia profundicola (strain ATCC BAA-1463 / DSM 18972 / AmH): proS, Proline--tRNA ligase (B9LA07; by sequence model)
- Neisseria gonorrhoeae (strain ATCC 700825 / FA 1090): proS, Proline--tRNA ligase (Q5F938; by sequence model)
- Neisseria meningitidis serogroup A / serotype 4A (strain DSM 15465 / Z2491): proS, Proline--tRNA ligase (Q9JU09; by sequence model)
- Neisseria meningitidis serogroup B (strain ATCC BAA-335 / MC58): proS, Proline--tRNA ligase (Q9JZ14; by sequence model)
- Neisseria meningitidis serogroup C / serotype 2a (strain ATCC 700532 / DSM 15464 / FAM18): proS, Proline--tRNA ligase (A1KUG4; by sequence model)
- Nitratidesulfovibrio vulgaris (strain ATCC 29579 / DSM 644 / CCUG 34227 / NCIMB 8303 / VKM B-1760 / Hildenborough) (Desulfovibrio vulgaris): proS, Proline--tRNA ligase (Q72CD8; by sequence model)
- Nitratidesulfovibrio vulgaris (strain DP4) (Desulfovibrio vulgaris): proS, Proline--tRNA ligase (A1VE74; by sequence model)
- Nitratidesulfovibrio vulgaris (strain DSM 19637 / Miyazaki F) (Desulfovibrio vulgaris): proS, Proline--tRNA ligase (B8DNM5; by sequence model)
- Nitratiruptor sp. (strain SB155-2): proS, Proline--tRNA ligase (A6Q3S4; by sequence model)
- Nitrobacter hamburgensis (strain DSM 10229 / NCIMB 13809 / X14): proS, Proline--tRNA ligase (Q1QLA8; by sequence model)
- Nitrobacter winogradskyi (strain ATCC 25391 / DSM 10237 / CIP 104748 / NCIMB 11846 / Nb-255): proS, Proline--tRNA ligase (Q3SRG6; by sequence model)
- Nitrosococcus oceani (strain ATCC 19707 / BCRC 17464 / JCM 30415 / NCIMB 11848 / C-107): proS, Proline--tRNA ligase (Q3JCN7; by sequence model)
- Nitrosomonas europaea (strain ATCC 19718 / CIP 103999 / KCTC 2705 / NBRC 14298): proS, Proline--tRNA ligase (Q82UZ8; by sequence model)
- Nitrosomonas eutropha (strain DSM 101675 / C91 / Nm57): proS, Proline--tRNA ligase (Q0AGN2; by sequence model)
- Nitrosospira multiformis (strain ATCC 25196 / NCIMB 11849 / C 71): proS, Proline--tRNA ligase (Q2YBW3; by sequence model)
- Nocardia farcinica (strain IFM 10152): proS, Proline--tRNA ligase (Q5YSB9; by sequence model)
- Nocardioides sp. (strain ATCC BAA-499 / JS614): proS, Proline--tRNA ligase (A1SLL4; by sequence model)
- Nostoc punctiforme (strain ATCC 29133 / PCC 73102): proS, Proline--tRNA ligase (B2J707; by sequence model)
- Nostoc sp. (strain PCC 7120 / SAG 25.82 / UTEX 2576): proS, Proline--tRNA ligase (Q8YM83; by sequence model)
- Novosphingobium aromaticivorans (strain ATCC 700278 / DSM 12444 / CCUG 56034 / CIP 105152 / NBRC 16084 / F199): proS, Proline--tRNA ligase (Q2G6Y3; by sequence model)
- Oceanobacillus iheyensis (strain DSM 14371 / CIP 107618 / JCM 11309 / KCTC 3954 / HTE831): proS, Proline--tRNA ligase (Q8ESQ5; by sequence model)
- Oenococcus oeni (strain ATCC BAA-331 / PSU-1): proS, Proline--tRNA ligase (Q04F81; by sequence model)
- Oleidesulfovibrio alaskensis (strain ATCC BAA-1058 / DSM 17464 / G20) (Desulfovibrio alaskensis): proS, Proline--tRNA ligase (Q30Z93; by sequence model)
- Onion yellows phytoplasma (strain OY-M): proS, Proline--tRNA ligase (Q6YQX7; by sequence model)
- Paenarthrobacter aurescens (strain TC1): proS, Proline--tRNA ligase (A1R508; by sequence model)
- Parabacteroides distasonis (strain ATCC 8503 / DSM 20701 / CIP 104284 / JCM 5825 / NCTC 11152): proS, Proline--tRNA ligase (A6LAP3; by sequence model)
- Paraburkholderia phymatum (strain DSM 17167 / CIP 108236 / LMG 21445 / STM815) (Burkholderia phymatum): proS, Proline--tRNA ligase (B2JHD3; by sequence model)
- Paraburkholderia phytofirmans (strain DSM 17436 / LMG 22146 / PsJN) (Burkholderia phytofirmans): proS, Proline--tRNA ligase (B2SYU8; by sequence model)
- Paraburkholderia xenovorans (strain LB400): proS, Proline--tRNA ligase (Q13U19; by sequence model)
- Paracidovorax citrulli (strain AAC00-1) (Acidovorax citrulli): proS, Proline--tRNA ligase (A1TTD0; by sequence model)
- Paracoccus denitrificans (strain Pd 1222): proS, Proline--tRNA ligase (A1B1L0; by sequence model)
- Paramagnetospirillum magneticum (strain ATCC 700264 / AMB-1) (Magnetospirillum magneticum): proS, Proline--tRNA ligase (Q2W136; by sequence model)
- Parasynechococcus marenigrum (strain WH8102): proS, Proline--tRNA ligase (Q7U5D6; by sequence model)
- Parvibaculum lavamentivorans (strain DS-1 / DSM 13023 / NCIMB 13966): proS, Proline--tRNA ligase (A7HY28; by sequence model)
- Pasteurella multocida (strain Pm70): proS, Proline--tRNA ligase (Q9CL72; by sequence model)
- Pectobacterium atrosepticum (strain SCRI 1043 / ATCC BAA-672) (Erwinia carotovora subsp. atroseptica): proS, Proline--tRNA ligase (Q6D1B9; by sequence model)
- Pectobacterium carotovorum subsp. carotovorum (strain PC1): proS, Proline--tRNA ligase (C6DDF6; by sequence model)
- Pediococcus pentosaceus (strain ATCC 25745 / CCUG 21536 / LMG 10740 / 183-1w): proS, Proline--tRNA ligase (Q03FS9; by sequence model)
- Pelagibacter ubique (strain HTCC1062): proS, Proline--tRNA ligase (Q4FM73; by sequence model)
- Pelobacter propionicus (strain DSM 2379 / NBRC 103807 / OttBd1): proS, Proline--tRNA ligase (A1APU5; by sequence model)
- Pelodictyon phaeoclathratiforme (strain DSM 5477 / BU-1): proS, Proline--tRNA ligase (B4SG51; by sequence model)
- Pelotomaculum thermopropionicum (strain DSM 13744 / JCM 10971 / SI): proS, Proline--tRNA ligase (A5D2U6; by sequence model)
- Persephonella marina (strain DSM 14350 / EX-H1): proS, Proline--tRNA ligase (C0QTI8; by sequence model)
- Petrotoga mobilis (strain DSM 10674 / SJ95): proS, Proline--tRNA ligase (A9BGA8; by sequence model)
- Phenylobacterium zucineum (strain HLK1): proS, Proline--tRNA ligase (B4RBZ9; by sequence model)
- Phocaeicola vulgatus (strain ATCC 8482 / DSM 1447 / JCM 5826 / CCUG 4940 / NBRC 14291 / NCTC 11154) (Bacteroides vulgatus): proS, Proline--tRNA ligase (A6L5I2; by sequence model)
- Photobacterium profundum (strain SS9): proS, Proline--tRNA ligase (Q6LN48; by sequence model)
- Photorhabdus laumondii subsp. laumondii (strain DSM 15139 / CIP 105565 / TT01) (Photorhabdus luminescens subsp. laumondii): proS, Proline--tRNA ligase (Q7N8M7; by sequence model)
- Phytoplasma australiense: proS, Proline--tRNA ligase (B1VAN9; by sequence model)
- Picosynechococcus sp. (strain ATCC 27264 / PCC 7002 / PR-6) (Agmenellum quadruplicatum): proS, Proline--tRNA ligase (B1XP53; by sequence model)
- Picrophilus torridus (strain ATCC 700027 / DSM 9790 / JCM 10055 / NBRC 100828 / KAW 2/3): proS, Proline--tRNA ligase (Q6KZA3; by sequence model)
- Polaromonas naphthalenivorans (strain CJ2): proS, Proline--tRNA ligase (A1VK86; by sequence model)
- Polaromonas sp. (strain JS666 / ATCC BAA-500): proS, Proline--tRNA ligase (Q12FA3; by sequence model)
- Polynucleobacter asymbioticus (strain DSM 18221 / CIP 109841 / QLW-P1DMWA-1) (Polynucleobacter necessarius subsp. asymbioticus): proS, Proline--tRNA ligase (A4SVA7; by sequence model)
- Polynucleobacter necessarius subsp. necessarius (strain STIR1): proS, Proline--tRNA ligase (B1XT38; by sequence model)
- Porphyromonas gingivalis (strain ATCC 33277 / DSM 20709 / CIP 103683 / JCM 12257 / NCTC 11834 / 2561): proS, Proline--tRNA ligase (B2RJG1; by sequence model)
- Porphyromonas gingivalis (strain ATCC BAA-308 / W83): proS, Proline--tRNA ligase (Q7MVS7; by sequence model)
- Prochlorococcus marinus (strain AS9601): proS, Proline--tRNA ligase (A2BPZ0; by sequence model)
- Prochlorococcus marinus (strain MIT 9211): proS, Proline--tRNA ligase (A9BED0; by sequence model)
- Prochlorococcus marinus (strain MIT 9215): proS, Proline--tRNA ligase (A8G3M4; by sequence model)
- Prochlorococcus marinus (strain MIT 9301): proS, Proline--tRNA ligase (A3PBN3; by sequence model)
- Prochlorococcus marinus (strain MIT 9303): proS, Proline--tRNA ligase (A2C7N5; by sequence model)
- Prochlorococcus marinus (strain MIT 9312): proS, Proline--tRNA ligase (Q31C25; by sequence model)
- Prochlorococcus marinus (strain MIT 9313): proS, Proline--tRNA ligase (Q7TUU4; by sequence model)
